Class: enzyme

Ligands:
1. Endogenous: pigment epithelium-derived factor [SERPINF1] (activator, binding; pKd 8.5; human; PMID 20237999)
2. PDEF(98-114)H105A (activator, binding; pKd 7.2; human; PMID 26304116)
3. atglistatin (inhibitor, inhibition; pIC50 6.2; human; PMID 24096302)

Target: patatin like domain 2, triacylglycerol lipase
Family: Hydrolases & Lipases
Genes: human PNPLA2; mouse Pnpla2; rat Pnpla2